# PLCB4
Organism: Homo sapiens
Identifier: Q15147
Protein name: 1-phosphatidylinositol 4,5-bisphosphate phosphodiesterase beta-4

Regulation collected from pathway and interaction resources:
- Signalling regulators without a cited paper, each activates PLCB4: GNA11, GNA14, GNA15, GNAQ [KEGG-MEDICUS, Wang]; GNAI1, GNAI2, GNAI3, GNAO1, GNB1, GNB2, GNB3, GNB4, GNB5, GNG10, GNG11, GNG12, GNG13, GNG2, GNG3, GNG4, GNG5, GNG7, GNG8, GNGT1, GNGT2, NEUROD1 [Wang]
- E2F4 (Transcription factor E2F4) regulates transcription of PLCB4 [HTRIdb; PMID 17531812]
- hsa-miR-371;hsa-miR-371-3p targets the mRNA of PLCB4 [miRTarBase; PMID 27484502]

Intercellular roles and location: intracellular, plasma membrane, receptor